Pathway figure: Design strategies for nanodrugs targeting the mitochondria and lysosomes
Paper: Organelle-oriented nanomedicines in tumor therapy: Targeting, escaping, or collaborating?. Kexin Tan, et al. Bioact Mater. 2025 Jul;49(NA). PMC11953998, F22
Automatic matches of the figure's words to Homo sapiens gene names (unchecked): FAP, CUTA, SAMD9L, NPS

Caption: Design strategies for nanodrugs targeting the mitochondria and lysosomes. (a) Diagram illustrating the structure of the Mito-FAP plasmid and the ROS generation triggered by MG-2I-COOH/Mito-FAPdL5. (b) Synthesis pathway of DM NPs with pH-responsive dual organelle-targeting. (c) Esterase-activated, pH-responsive, and Mito-FAP-targeted mechanisms driving PDT/PTT-induced cancer cell destruction [365]. (Reproduced with permission, copyright 2023, Wiley-VCH.) (d) DM-CaCO3@L-PEG NPs mediated tumor therapy by inducing apoptosis and paraptosis pathways. (e–f) Structural diagram of CaCO3@L-PEG nanoparticles. (g) Ultrathin sections of 4T1 cells treated with DM-CaCO3@L-PEG nanoparticles were examined morphologically. (h–i) Confocal scanning microscopy images of 4T1 cells treated with DM-CaCO3@L-PEG nanoparticles [368]. (Reproduced with permission, copyright 2024, ACS Publication.)
